Organism: Aspergillus nidulans (strain FGSC A4 / ATCC 38163 / CBS 112.46 / NRRL 194 / M139) (Emericella nidulans)

Member: Conidial yellow pigment biosynthesis polyketide synthase, gene wA, UniProt Q03149, EC 2.3.1.-
  6 malonyl-CoA + acetyl-CoA + 6 H(+) => naphtopyrone YWA1 + 6 CO2 + 7 CoA + H2O [RHEA:62652] PMID:11251292
  Cofactors: pantetheine 4'-phosphate

Pathway: heptaketide naphthopyrone YWA1 biosynthesis (polyketide biosynthesis) in Aspergillus nidulans (strain FGSC A4 / ATCC 38163 / CBS 112.46 / NRRL 194 / M139) (Emericella nidulans).
